Drug: Meradimate (USP/INN)
KEGG drug D04927

Properties
Formula: C17H25NO2
Exact mass: 275.1885
Mol weight: 275.39

Efficacy
Ultraviolet screen (UVA absorber)

Cross-references
CAS: 134-09-8
PubChem: 47206679
LigandBox: D04927
NIKKAJI: J184.386I
